Proposed signaling pathway that involves slit2/Robo2 and Nox2 activation during retinotectal pathfinding
Neuronal NADPH oxidase 2 regulates growth cone guidance downstream of slit2/robo2. Aslihan Terzi, et al. Dev Neurobiol. ;81(1):3-21. PMC8204904, F5

Schematic representation of the signaling events at the growth cone plasma membrane in response to slit2 is shown. From the data presented here, we propose that slit2-Robo2 interaction at the surface of RGC growth cones could initiate a signaling pathway that leads to activation of Nox2 via cytosolic subunits such as p47phox or Rac. Cytosolic subunits are translocated to the plasma membrane, where gp91phox-p22phox resides for a full activation of the enzyme complex. Once active, Nox2 transfers an electron from NADPH to molecular oxygen to produce superoxide, which is almost immediately converted to H2O2 either spontaneously or by extracellular dismutase enzyme (SOD3). H2O2 can either enter the cell through aquaporins to post-translationally modify redox-sensitive proteins such as actin or oxidize receptor proteins extracellularly. The exact target(s) of H2O2 in this signaling pathway are not known in RGCs; however, there are multiple candidate redox-sensitive proteins that are involved in growth and guidance regulation. Upon target oxidation, a change in cytoskeletal dynamics cause growth cone collapse and repel the growth cone from slit2.

Text mining of the figure suggests these Homo sapiens genes: SLIT2, ROBO2, SOD3
Text mining of the figure suggests these Mus musculus genes: Slit2, Robo2, Sod3
